2-acyl-4-prenylphloroglucinol 6-prenyltransferase
Rhea reaction RHEA:51756

Enzyme classification: EC 2.5.1.137, 2-acyl-4-prenylphloroglucinol 6-prenyltransferase
Equation: a 2-acyl-4-prenylphloroglucinol + dimethylallyl diphosphate = a 2-acyl-4,6-diprenylphloroglucinol + diphosphate
Left side:
- a 2-acyl-4-prenylphloroglucinol [2-acyl-4-prenylphloroglucinol(1−)]: CHEBI:134371; formula C12H12O4R, charge -1; SMILES *C(=O)c1c(O)cc(O)c(CC=C(C)C)c1[O-]
- dimethylallyl diphosphate [prenyl diphosphate(3−)]: CHEBI:57623; formula C5H9O7P2, charge -3; SMILES CC(C)=CCOP(=O)([O-])OP(=O)([O-])[O-]
Right side:
- a 2-acyl-4,6-diprenylphloroglucinol [2-acyl-4,6-diprenylphloroglucinol(1−)]: CHEBI:134346; formula C17H20O4R, charge -1; SMILES *C(=O)c1c([O-])c(CC=C(C)C)c(O)c(CC=C(C)C)c1O
- diphosphate [diphosphate(3−)]: CHEBI:33019; formula HO7P2, charge -3; SMILES O=P([O-])([O-])OP(=O)([O-])O
Reaction SMILES (left to right): *C(=O)C1=C(O)C=C(O)C(CC=C(C)C)=C1[O-].CC(C)=CCOP(=O)([O-])OP(=O)([O-])[O-]>>*C(=O)C1=C(O)C(CC=C(C)C)=C(O)C(CC=C(C)C)=C1[O-].O=P([O-])([O-])OP(=O)([O-])O
Status: approved, chemically balanced.
Cross-references: MetaCyc RXN-18444; KEGG R11610
General form of 3 reaction(s):
- 4-prenylphlorisobutanophenone + dimethylallyl diphosphate = deoxycohumulone + diphosphate (RHEA:51776)
- 4-prenylphlormethylbutanophenone + dimethylallyl diphosphate = deoxyadlupulone + diphosphate (RHEA:51780)
- 4-prenylphlorisovalerophenone + dimethylallyl diphosphate = deoxyhumulone + diphosphate (RHEA:51784)

Enzymes curated in Swiss-Prot (1 proteins, 1 organisms):
- Humulus lupulus (European hop): 2-acyl-4-prenylphloroglucinol 6-prenyltransferase, chloroplastic (A0A0B4ZTQ2; experimental; PMID:25564559)

Literature: PMID:25564559
